Drug group: Memantine
KEGG drug group DG00986

Class:
  Neuropsychiatric agent
  DG01498  NMDA receptor antagonist
  DG01968  Antidementia agent
  Transporter substrate
  DG02854  SLC22A2 substrate

Members:
  D08174  Memantine (INN)
  D04905  Memantine hydrochloride (JAN/USP)  <JP/US>

Comment:
  ATC code: N06DX01
